Co2-MttC-Proteins (cpd26745) in ModelSEED biochemistry

formula C54H80R2CoN14O9, charge 0; SMILES *[NH2+][C@@H](Cc1c[nH]c[n+]1[Co-3]123<-[N]4=C5C(C)=C6[N]1[C@H]([C@H](CC(N)=O)[C@@]6(C)CCC(=O)NC[C@@H](C)O)[C@]1(C)[N+]2=C(C(C)=C2[N]->3=C(C=C4C(C)(C)[C@@H]5CCC(N)=O)[C@@H](CCC(N)=O)[C@]2(C)CC(N)=O)[C@@H](CCC(N)=O)[C@]1(C)CC(N)=O)C(*)=O

Synonyms: a [Co(II) trimethylamine-specific corrinoid protein]

MetaCyc Co2-MttC-Proteins

Consumed in:
- ATP + Co2-MttC-Proteins + Donor-H2 <=> ADP + Phosphate + Acceptor + MttC-Proteins (rxn23247)
- H2O + ATP + Co2-MttC-Proteins + Reduced-ferredoxins <=> ADP + Phosphate + H+ + MttC-Proteins + Oxidized-ferredoxins (rxn45170)
- H2O + ATP + RH + Co2-MttC-Proteins <=> ADP + Phosphate + 2 H+ + Acceptor + MttC-Proteins (rxn59108)